L-cysteine biosynthesis VII (from S-sulfo-L-cysteine)

Organisms with evidence: Escherichia coli str. K-12 substr. MG1655, Arabidopsis thaliana, Streptomyces lavendulae subsp. lavendulae, Escherichia coli K-12
Source: MetaCyc

Reaction steps:
1. L-serine + acetyl-CoA => O-acetyl-L-serine + coenzyme A (EC 2.3.1.30; SERINE-O-ACETTRAN-RXN)
   enzyme: serine acetyltransferase [Escherichia coli], encoded by cysE (b3607); inhibited by glycine (competitive), L-cysteine (competitive), L-alanine, L-serine; located in cytosol
   enzyme: serine acetyltransferase [Arabidopsis thaliana], encoded by SAT1 (At1g55920), SAT1-a (At3g13110)
   enzyme: serine O-acetyltransferase [Streptomyces lavendulae], encoded by dcsE (D2Z028)
   enzyme: serine acetyltransferase [Arabidopsis thaliana], encoded by SAT52 (At5g56760); inhibited by L-cysteine (allosteric)
2. O-acetyl-L-serine + thiosulfate <=> H+ + S-sulfo-L-cysteine + acetate (EC 2.5.1.144; SULFOCYS-RXN)
   enzyme: S-sulfo-L-cysteine synthase [Escherichia coli], encoded by cysM (b2421); located in cytosol
   enzyme: S-sulfocysteine synthase [Arabidopsis thaliana], encoded by CS26 (At3g03630); cofactors: pyridoxal 5'-phosphate; located in thylakoid lumen
3. 2 glutathione + an oxidized glutaredoxin => glutathione disulfide + a reduced glutaredoxin (EC 1.8.4; PRODISULFREDUCT-A-RXN; spontaneous)
4. S-sulfo-L-cysteine + a reduced glutaredoxin => L-cysteine + sulfite + an oxidized glutaredoxin + H+ (RXN-18586)
   enzyme: S-sulfo-L-cysteine reductase [Escherichia coli], encoded by grxA (b0849)
   enzyme: reduced glutaredoxin 1 [Escherichia coli], encoded by grxA
   follows step 2

Genes (8): cysE, SAT1, dcsE, SAT1-a, SAT52, cysM, CS26, grxA

Identifier: PWY-7870
Pathway class: L-cysteine Biosynthesis
Expected taxonomic range: Bacteria
Key reactions: S-sulfo-L-cysteine synthase
